Pathway figure: Insulin signaling pathway
Paper: Spectrum construction of differentially expressed circular RNAs in patients with leukoaraiosis and function analysis of differentially expressed genes. Te Mi, et al. Mol Med Rep. 2017 Sep;16(3):2563-2569. PMC5548020, Figure 2
Automatic matches of the figure's words to Homo sapiens gene names (unchecked): CRK, CPA2, FAS, ACD, INSR, PDK1, PDK2, INS, TSC2, RHEB, BAD, MTOR

Caption: Insulin signaling pathway. KEGG enrichment analysis identified that genes that were significantly downregulated in patients with leukoaraiosis compared with controls were enriched in the insulin signaling pathway. The yellow boxes indicate the main compounds in the insulin signaling pathway.
